Signal transducer and activator of transcription 5B (STAT5B) (Signal transducer and activator of transcription 5B, STAT5B, UniProt P51692)

Organism: Homo sapiens

Function
Carries out a dual function: signal transduction and activation of transcription. Mediates cellular responses to the cytokine KITLG/SCF and other growth factors. Binds to the GAS element and activates PRL-induced transcription.

Reactions it takes part in
STAT5A-STAT5B complex + Signal transducer and activator of transcription 1-alpha/beta + Signal transducer and activator of transcription 3 => [Signal transducer and activator of transcription 5A (STAT5A):Signal transducer and activator of transcription 5B (STAT5B)] + Signal transducer and activator of transcription 1-alpha/beta + Signal transducer and activator of transcription 3 + STAT5A-STAT5B complex
STAT5A-STAT5B complex + [Signal transducer and activator of transcription 5A (STAT5A):Signal transducer and activator of transcription 5B (STAT5B)] => STAT5A-STAT5B complex + [Signal transducer and activator of transcription 5A (STAT5A):Signal transducer and activator of transcription 5B (STAT5B)]